U6 snRNA m(6)A methyltransferase
Rhea reaction RHEA:52808

Enzyme classification: EC 2.1.1.346, U6 snRNA m(6)A methyltransferase
Equation: adenosine in U6 snRNA + S-adenosyl-L-methionine = N(6)-methyladenosine in U6 snRNA + S-adenosyl-L-homocysteine + H(+)
Left side:
- adenosine in U6 snRNA: GENERIC:13573; reactive part AMP residue (CHEBI:74411)
- S-adenosyl-L-methionine [S-adenosyl-L-methionine zwitterion]: CHEBI:59789; formula C15H23N6O5S, charge 1; SMILES C[S+](CC[C@H]([NH3+])C(=O)[O-])C[C@H]1O[C@@H](n2cnc3c(N)ncnc32)[C@H](O)[C@@H]1O
Right side:
- N(6)-methyladenosine in U6 snRNA: GENERIC:13574; reactive part N(6)-methyladenosine 5'-phosphate residue (CHEBI:74449)
- S-adenosyl-L-homocysteine [S-adenosyl-L-homocysteine zwitterion]: CHEBI:57856; formula C14H20N6O5S, charge 0; SMILES Nc1ncnc2c1ncn2[C@@H]1O[C@H](CSCC[C@H]([NH3+])C(=O)[O-])[C@@H](O)[C@H]1O
- H(+) [hydron]: CHEBI:15378; formula H, charge 1; SMILES [H+]
Reaction SMILES (left to right): *O[C@H]1[C@@H](O)[C@H](N2C=NC3=C2N=CN=C3N)O[C@@H]1COP(*)(=O)[O-].C[S+](CC[C@H]([NH3+])C(=O)[O-])C[C@H]1O[C@@H](N2C=NC3=C2N=CN=C3N)[C@H](O)[C@@H]1O>>*O[C@H]1[C@@H](O)[C@H](N2C=NC3=C(NC)N=CN=C32)O[C@@H]1COP(*)(=O)[O-].NC1=NC=NC2=C1N=CN2[C@@H]1O[C@H](CSCC[C@H]([NH3+])C(=O)[O-])[C@@H](O)[C@H]1O.[H+]
Status: approved, chemically balanced.
Gene Ontology function: GO:0120048 U6 snRNA (adenine(43)-N6)-methyltransferase activity
Cross-references: MetaCyc RXN-18779; KEGG R11953

Enzymes curated in Swiss-Prot (11 proteins, 11 organisms):
- Caenorhabditis elegans: mett-10, U6 small nuclear RNA (adenine-(43)-N(6))-methyltransferase (Q09357; physiological direction left-to-right; experimental; PMID:33930289)
- Homo sapiens (Human): METTL16, RNA N(6)-adenosine-methyltransferase METTL16 (Q86W50; physiological direction left-to-right; experimental; PMID:28525753, PMID:29051200, PMID:32266935)
- Caenorhabditis briggsae: mett-10, U6 small nuclear RNA (adenine-(43)-N(6))-methyltransferase (Q61J97; physiological direction left-to-right; by similarity)
- Danio rerio (Zebrafish) (Brachydanio rerio): mettl16, RNA N(6)-adenosine-methyltransferase mettl16 (Q6DC64; by similarity)
- Dictyostelium discoideum (Social amoeba): DDB_G0275203, U6 small nuclear RNA (adenine-(43)-N(6))-methyltransferase (Q554C9; by similarity)
- Drosophila melanogaster (Fruit fly): CG7544, U6 small nuclear RNA (adenine-(43)-N(6))-methyltransferase (Q7K3B9; by similarity)
- Drosophila pseudoobscura pseudoobscura (Fruit fly): GA20428, U6 small nuclear RNA (adenine-(43)-N(6))-methyltransferase (Q290Z2; by similarity)
- Gallus gallus (Chicken): METTL16, RNA N(6)-adenosine-methyltransferase METTL16 (Q5ZIA0; by similarity)
- Mus musculus (Mouse): Mettl16, RNA N(6)-adenosine-methyltransferase METTL16 (Q9CQG2; by similarity)
- Schizosaccharomyces pombe (strain 972 / ATCC 24843) (Fission yeast): SPAC27D7.08c, U6 small nuclear RNA (adenine-(43)-N(6))-methyltransferase (O42662; curator inference; PMID:28525753)
- Xenopus laevis (African clawed frog): mettl16, RNA N(6)-adenosine-methyltransferase mettl16 (Q6GR37; by similarity)

Literature: PMID:28525753
